Akt1 (MGI:MGI:87986)
GO-CAM causal activity model. Organism: Mus musculus.

Annotated activities:
- Akt1 has kinase activity [sequence orthology: PMID 14749367]
- Akt1 acts causally upstream of or within glycogen cell differentiation involved in embryonic placenta development (occurs in extraembryonic vascular system) [mutant phenotype: PMID 12783884]
- Akt1 acts causally upstream of or within osteoblast differentiation [genetic interaction: PMID 19208758]
- Akt1 acts causally upstream of or within labyrinthine layer blood vessel development (results in development of extraembryonic vascular system) [mutant phenotype: PMID 12783884]
- Akt1 acts causally upstream of or within protein ubiquitination [direct assay: PMID 12145204]
- Akt1 acts causally upstream of or within cellular response to granulocyte macrophage colony-stimulating factor stimulus [direct assay: PMID 23610142]
- Akt1 acts causally upstream of or within execution phase of apoptosis [direct assay: PMID 12124386]
- Akt1 acts causally upstream of or within glycogen cell differentiation involved in embryonic placenta development (occurs in placenta) [mutant phenotype: PMID 12783884]
- Akt1 acts causally upstream of or within cellular response to decreased oxygen levels [direct assay: PMID 24875179]
- Akt1 acts causally upstream of or within positive regulation of organ growth [mutant phenotype: PMID 15713641]
- Akt1 acts causally upstream of or within peripheral nervous system myelin maintenance (occurs in sciatic nerve) [mutant phenotype: PMID 20448149]
- Akt1 acts causally upstream of or within phosphatidylinositol 3-kinase/protein kinase B signal transduction (occurs in fibroblast) [genetic interaction: PMID 15249583]
- Akt1 acts causally upstream of or within activation-induced cell death of T cells [sequence orthology: PMID 14749367]
- Akt1 acts causally upstream of or within negative regulation of cell size [sequence orthology: PMID 16286931]
- Akt1 acts causally upstream of or within response to food [direct assay: PMID 16513828]
- Akt1 acts causally upstream of or within lipopolysaccharide-mediated signaling pathway [direct assay: PMID 24740015]
- Akt1 acts causally upstream of or within cell projection organization [sequence orthology: PMID 16286931]
- Akt1 acts causally upstream of or within mammalian oogenesis stage [mutant phenotype: PMID 34635817]
- Akt1 acts causally upstream of or within protein catabolic process [direct assay: PMID 12145204]
- Akt1 acts causally upstream of or within glycogen metabolic process [mutant phenotype: PMID 12783884]
- Akt1 acts causally upstream of or within cellular response to tumor necrosis factor [direct assay: PMID 24349514]
- Akt1 acts causally upstream of or within maternal placenta development [mutant phenotype: PMID 12783884]
- Akt1 acts causally upstream of or within protein phosphorylation (occurs in T cell) [direct assay: PMID 15937334]
- Akt1 acts causally upstream of or within cellular response to prostaglandin E stimulus [direct assay: PMID 23479225]
- Akt1 acts causally upstream of or within positive regulation of transcription by RNA polymerase II (input Igf2) [genetic interaction: PMID 18762576]
- Akt1 acts causally upstream of or within cellular response to insulin stimulus [sequence orthology: GO_REF:0000008]
- Akt1 acts causally upstream of or within apoptotic mitochondrial changes [direct assay: PMID 12869584]
- Akt1 acts causally upstream of or within peptidyl-serine phosphorylation [direct assay: PMID 16513828]
- Akt1 acts causally upstream of or within striated muscle cell differentiation [genetic interaction: PMID 18762576]
- Akt1 acts causally upstream of or within intracellular signal transduction [sequence orthology: PMID 14749367]
- Akt1 acts causally upstream of or within positive regulation of fibroblast migration [mutant phenotype: PMID 23871832]
- Akt1 acts causally upstream of or within anagen (occurs in coat hair follicle) [mutant phenotype: PMID 15713628]
- Akt1 acts causally upstream of or within cellular response to growth factor stimulus (occurs in fibroblast) [direct assay: PMID 19744960]
- Akt1 acts causally upstream of or within positive regulation of sodium ion transport [direct assay: PMID 17715136]
- Akt1 acts causally upstream of or within cellular response to vascular endothelial growth factor stimulus [direct assay: PMID 25139353]
- Akt1 acts causally upstream of or within regulation of protein localization [sequence orthology: GO_REF:0000008]
- Akt1 acts causally upstream of or within positive regulation of proteasomal ubiquitin-dependent protein catabolic process [mutant phenotype: PMID 15937334]
- Akt1 acts causally upstream of or within glucose homeostasis [mutant phenotype: PMID 19897600]
- Akt1 acts causally upstream of or within cellular response to peptide [direct assay: PMID 23793062]
- Akt1 acts causally upstream of or within protein phosphorylation [direct assay: PMID 15192701]
- Akt1 acts causally upstream of or within regulation of myelination [mutant phenotype: PMID 24101522]
- Akt1 acts causally upstream of or within regulation of neuron projection development [direct assay: PMID 21976490]
- Akt1 acts causally upstream of or within glucose metabolic process [mutant phenotype: PMID 19897600]
- Akt1 acts causally upstream of or within germ cell development [direct assay: PMID 12140361]
- Akt1 acts causally upstream of or within obsolete response to organic substance [direct assay: PMID 17475835]
- Akt1 acts causally upstream of or within inflammatory response [direct assay: PMID 14730361]
- Akt1 has protein binding; input Bag1 [physical interaction: PMID 16116448]
- PR:000050596 has protein binding; input Sesn2; occurs in cellular_component; occurs in liver [physical interaction: PMID 31915252]
- Akt1 has protein binding; input Tm9sf5 [physical interaction: PMID 34635817]
- PR:000049940 has protein binding; input Notch2 [physical interaction: PMID 34635817]
- Akt1 has protein binding; input Bad [physical interaction: PMID 16116448]
- Akt1 has protein binding; input Braf [physical interaction: PMID 16116448]
- Akt1 has protein binding; input Pkn1 [physical interaction: PMID 23223530]
- Akt1 has protein kinase activity [direct assay: PMID 15192701]
- Akt1 has protein kinase activity; part of protein phosphorylation (input Foxo1) [direct assay: PMID 31915252]
- Akt1 has protein kinase activity; part of protein phosphorylation (input Mapkap1) [direct assay: PMID 31915252]
- Akt1 has protein serine/threonine kinase activity; input PR:000049954; output PR:000037051 [direct assay: PMID 23495099]
- Akt1 has protein serine/threonine/tyrosine kinase activity [sequence orthology: PMID 22797923]
Other statements:
- Akt1 (located in cell-cell junction) [direct assay: PMID 23793062]
- Akt1 (located in ciliary basal body (part of preadipocyte)) [direct assay: PMID 19596798]
- Akt1 (located in cytoplasm (part of preadipocyte)) [direct assay: PMID 19596798]
- Akt1 (located in cytoplasm (part of prostate gland)) [direct assay: PMID 23786676]
- Akt1 (located in cytoplasm) [direct assay: PMID 12124386]
- Akt1 (located in cytosol) [direct assay: PMID 28930673]
- Akt1 (located in mitochondrion (part of future spinal cord; part of motor neuron)) [direct assay: PMID 16116448]
- Akt1 (located in nucleus (part of prostate gland)) [direct assay: PMID 23786676]
- Akt1 (located in plasma membrane (part of skin)) [direct assay: PMID 15775979]
- Akt1 (located in plasma membrane) [direct assay: PMID 22750946]
- Akt1 (located in plasma membrane) [direct assay: PMID 31915252]
- Akt1 (located in spindle) [direct assay: PMID 15509711]
- Akt1 (part of protein-containing complex) [sequence orthology: PMID 23223530]